Target: KRT3
Organism: Homo sapiens
Identifier: P12035
Protein name: Keratin, type II cytoskeletal 3

Regulation collected from pathway and interaction resources:
- PAX6 (Paired box protein Pax-6) induces transcription of KRT3 [Pavlidis2021; PMID 27818314]

Intercellular roles and location: ecm, intracellular